MNXR110248: S-adenosyl-L-methionine:dTDP-3-amino-3,6-dideoxy-alpha-D-glucopyranose 3-N,N-dimethyltransferase

Reaction: 2 S-adenosyl-L-homocysteine (MNXM1102167) + 2 H(+) (MNXM1) + dTDP-alpha-D-mycaminose (MNXM3983) = 2 S-adenosyl-L-methionine (MNXM1363767) + dTDP-3-amino-3,6-dideoxy-alpha-D-glucose (MNXM2224)
Mass and charge balanced.
Compounds:
- S-adenosyl-L-homocysteine (MNXM1102167; chebi:57856), C14H20N6O5S, charge 0, SMILES NC1=NC=NC2=C1N=CN2[C@@H]1O[C@H](CSCC[C@H]([NH3+])C(=O)[O-])[C@@H](O)[C@H]1O
- H(+) (MNXM1; mnx:PROTON), H, charge 1, SMILES [H+]
- dTDP-alpha-D-mycaminose (MNXM3983; chebi:63268), C18H30N3O14P2, charge -1, SMILES CC1=CN([C@H]2C[C@H](O)[C@@H](COP(=O)([O-])OP(=O)([O-])O[C@H]3O[C@H](C)[C@@H](O)[C@H]([NH+](C)C)[C@H]3O)O2)C(=O)NC1=O
- S-adenosyl-L-methionine (MNXM1363767; chebi:59789), C15H23N6O5S, charge 1, SMILES C[S+](CC[C@H]([NH3+])C(=O)[O-])C[C@H]1O[C@@H](N2C=NC3=C2N=CN=C3N)[C@H](O)[C@@H]1O
- dTDP-3-amino-3,6-dideoxy-alpha-D-glucose (MNXM2224; chebi:63265), C16H26N3O14P2, charge -1, SMILES CC1=CN([C@H]2C[C@H](O)[C@@H](COP(=O)([O-])OP(=O)([O-])O[C@H]3O[C@H](C)[C@@H](O)[C@H]([NH3+])[C@H]3O)O2)C(=O)NC1=O
EC numbers: 2.1.1.235 (dTDP-3-amino-3,6-dideoxy-alpha-D-glucopyranose N,N-dimethyltransferase)

The same reaction in each source database:
- KEGG R06439 (S-adenosyl-L-methionine:dTDP-3-amino-3,6-dideoxy-alpha-D-glucopyranose 3-N,N-dimethyltransferase): dTDP-3-amino-3,6-dideoxy-D-glucose + 2 S-Adenosyl-L-methionine <=> dTDP-D-mycaminose + 2 S-Adenosyl-L-homocysteine + 2 H+
- MetaCyc RXN-12772: 2 S-adenosyl-L-methionine + dTDP-3-amino-3,6-dideoxy-alpha-D-glucopyranose => 2 S-adenosyl-L-homocysteine + dTDP-alpha-D-mycaminose + 2 H+
- Rhea 31671: dTDP-3-amino-3,6-dideoxy-alpha-D-glucose + 2 S-adenosyl-L-methionine = dTDP-alpha-D-mycaminose + 2 S-adenosyl-L-homocysteine + 2 H(+)
- ModelSEED rxn04301 (S-adenosyl-L-methionine:dTDP-3-amino-3,6-dideoxy-alpha-D-glucopyranose 3-N,N-dimethyltransferase; R06439): 2 S-Adenosyl-L-methionine + dTDP-3-amino-3,6-dideoxy-D-glucose = 2 S-Adenosyl-homocysteine + 2 H+ + dTDP-D-mycaminose
- ModelSEED rxn23170 (TylM1; RXN-12772.c; S-adenosyl-L-methionine:dTDP-3-amino-3,6-dideoxy-alpha-D-glucopyranose 3-N,N-dimethyltransferase; dTDP-3-amino-3,6-dideoxy-alpha-D-glucopyranose N,N-dimethyltransferase): 2 S-Adenosyl-L-methionine + dTDP-3-amino-3,6-dideoxy-alpha-D-glucopyranose = 2 S-Adenosyl-homocysteine + 2 H+ + dTDP-D-mycaminose
